Automatic matches of the figure's words to Homo sapiens gene names (unchecked): ARID4B, ACSM3

Caption: This scheme depicts pathways related to reported perturbations in cytosolic and mitochondrial NADH accumulation, disrupted citric acid cycle (CAC), fatty acid β-oxidation, and amino acid metabolism, with a specific emphasis on those linked to α-hydroxybutyrate formation. Metabolites whose levels increased are indicated in red and with an upward arrow; those whose levels decreased are indicated in green and with a downward arrow. Metabolites whose levels did not change significantly are indicated in black with a sideways arrow. Those metabolites that were not measured are indicated in black (with no arrow). See also for an overview of analytes measured in the study and for raw data and p values.
Paper: A Metabolic Signature of Mitochondrial Dysfunction Revealed through a Monogenic Form of Leigh Syndrome. Julie Thompson Legault, et al. Cell Rep. 2015 Nov 3;13(5):981-989. PMC4644511, F4
Pathway figure: A Metabolic Signature of Mitochondrial Dysfunction Revealed through a Monogenic Form of Leigh Syndrome
